The Role of Integrins in the Trabecular Meshwork
The Role of Integrins in the Trabecular Meshwork. Debjani Gagen, et al. J Ocul Pharmacol Ther. 2014 Mar 1;30(2-3):110-120. PMC3991962, F3

Model of integrin-mediated phagocytosis in TM cells. Phagocytosis in TM cells involves an αvβ5 integrin–focal adhesion kinase (FAK) signaling pathway that can regulate actin cytoskeleton remodeling to form the phagocytic cup in TM cells. Activation of the αvβ3 integrin via dexamethasone (DEX) hinders αvβ5 integrin-FAK-mediated phagocytosis, possibly by preventing actin remodeling.

Text mining of the figure suggests these Homo sapiens genes: PTK2, ACTG2, ACTA1, ACTG1, ACTC1, ACTA2, TUBB4A, ACTB
